5-phospho-alpha-D-ribose 1-diphosphate biosynthesis in Vibrio cholerae serotype O1 (strain ATCC 39315 / El Tor Inaba N16961)

Class: Metabolic intermediate biosynthesis

Sub-pathway: 5-phospho-alpha-D-ribose 1-diphosphate from D-ribose 5-phosphate (route I)
Step 1 of 1: Ribose-phosphate pyrophosphokinase, gene prs (VC_2183), UniProt Q9KQ22, EC 2.7.6.1
  D-ribose 5-phosphate + ATP = 5-phospho-alpha-D-ribose 1-diphosphate + AMP + H(+) [RHEA:15609]
  Cofactors: Mg(2+)
  Location: Cytoplasm
  Evidence for the pathway: by sequence model
